A KEGG ortholog group

[Pathways]
* Neuroactive ligand-receptor interaction (map04080)
* Chemical carcinogenesis - receptor activation (map05207)

[Functional classification]
* KEGG Orthology (KO) > Brite Hierarchies > Protein families: signaling and cellular processes > Ion channels
* Ion channels > Ligand-gated channels > Acetylcholine (nicotinic)

The ortholog described above: nicotinic acetylcholine receptor alpha-9
KEGG ortholog K04810
Symbol: CHRNA9

[Genes in model organisms]
* Homo sapiens (human): CHRNA9
* Mus musculus (house mouse): Chrna9
* Rattus norvegicus (rat): Chrna9
* Danio rerio (zebrafish): chrna9a, 798522

[Cross-references]
* GO: 0004889 0015464
* TC: 1.A.9.1

[References]
* Nguyen VT et al. Novel human alpha9 acetylcholine receptor regulating keratinocyte adhesion is targeted by Pemphigus vulgaris autoimmunity. Am J Pathol 157:1377-91 (2000) doi:10.1016/S0002-9440(10)64651-2
* Sgard F et al. A novel human nicotinic receptor subunit, alpha10, that confers functionality to the alpha9-subunit. Mol Pharmacol 61:150-9 (2002) doi:10.1124/mol.61.1.150
